A biochemical reaction

Equation:
Sorbitol 6-phosphate + NAD+ <=> beta-D-Fructose 6-phosphate + NADH + H+

Compounds:
* NAD+ (C00003, C21H28N7O14P2)
* NADH (C00004, C21H29N7O14P2)
* H+ (C00080, H)
* Sorbitol 6-phosphate (C01096, C6H15O9P)
* beta-D-Fructose 6-phosphate (C05345, C6H13O9P)

Substrate-product pairs:
* NAD+ / NADH (RC00001)
* Sorbitol 6-phosphate / beta-D-Fructose 6-phosphate (RC00085)

The reaction described above: D-sorbitol-6-phosphate:NAD 2-oxidoreductase
KEGG reaction R05607

Enzymes:
* sorbitol-6-phosphate 2-dehydrogenase (EC 1.1.1.140)

Orthologs:
* sorbitol-6-phosphate 2-dehydrogenase (srlD, K00068): E. coli srlD

Cross-references:
* RHEA: 19840
